One subsystem of Loira2012_MetabolicNetwork_Y.lipolytica (BioModels MODEL1111190000), a genome-scale metabolic model of Yarrowia lipolytica: 690 reactions and 286 genes (part 2 of 3).

- phosphatidylethanolamine [cytoplasm] <-> phosphatidylethanolamine [Golgi]. DNF3 flippase, encoded by YALI0E04169g.
- dolichyl phosphate [cytoplasm] + H+ [cytoplasm] <-> dolichyl phosphate [endoplasmic reticulum] + H+ [endoplasmic reticulum]. dolichol phosphate transport, no gene assigned.
- dTTP [extracellular] <-> dTTP [cytoplasm]. dTTP uniport, no gene assigned.
- dUDP [cytoplasm] <-> dUDP [nucleus]. dUDP diffusion, no gene assigned.
- dUMP [cytoplasm] <-> dUMP [nucleus]. dUMP transport, no gene assigned.
- episterol [extracellular] <-> episterol [cytoplasm]. episterol transport, encoded by YALI0E14729g or YALI0F17996g or YALI0D25828g or YALI0B02544g or YALI0C20265g or YALI0B12980g.
- ergosta-5,7,22,24(28)-tetraen-3beta-ol [cytoplasm] <-> ergosta-5,7,22,24(28)-tetraen-3beta-ol [endoplasmic reticulum]. ergosta-5,6,22,24,(28)-tetraen-3beta-ol transport, no gene assigned.
- ergosterol ester [cytoplasm] <-> ergosterol ester [lipid particle]. ergosterol ester transport, no gene assigned.
- ergosterol ester [cytoplasm] <-> ergosterol ester [cell envelope]. ergosterol ester transport, no gene assigned.
- ergosterol [cell envelope] + fatty acid [cell envelope] <-> ergosterol ester [cell envelope] + H2O [cytoplasm]. steryl ester hydrolase, encoded by YALI0E00528g.
- ergosterol [endoplasmic reticulum] <-> ergosterol [cytoplasm]. ergosterol transport, no gene assigned.
- ergosterol [extracellular] <-> ergosterol [cytoplasm]. ergosterol transport, encoded by YALI0E14729g or YALI0F17996g or YALI0D25828g or YALI0B02544g or YALI0C20265g or YALI0B12980g.
- ergosterol [cell envelope] <-> ergosterol [cytoplasm]. ergosterol transport, encoded by YALI0E14729g or YALI0F17996g or YALI0D25828g or YALI0B02544g or YALI0C20265g or YALI0B12980g.
- ergosterol [cytoplasm] <-> ergosterol [lipid particle]. ergosterol transport, no gene assigned.
- ergosterol [cytoplasm] <-> ergosterol [cell envelope]. ergosterol transport, no gene assigned.
- ethanol [extracellular] <-> ethanol [cytoplasm]. ethanol transport, no gene assigned.
- ethanol [cytoplasm] <-> ethanol [mitochondrion]. ethanol transport, no gene assigned.
- ethanolamine [extracellular] <-> ethanolamine [cytoplasm]. ethanolamine transport, no gene assigned.
- FAD [cytoplasm] + FMN [mitochondrion] -> FAD [mitochondrion] + FMN [cytoplasm]. fad/FMN antiport, encoded by YALI0A16863g.
- FADH2 [cytoplasm] <-> FADH2 [mitochondrion]. fadH2 transport, encoded by YALI0A16863g.
- 2-trans,6-trans-farnesyl diphosphate [cytoplasm] <-> 2-trans,6-trans-farnesyl diphosphate [mitochondrion]. farnesyl diphosphate transport, no gene assigned.
- hexacosanoyl-CoA [cytoplasm] <-> hexacosanoyl-CoA [peroxisome]. fatty acid transport, no gene assigned.
- tetracosanoyl-CoA [cytoplasm] <-> tetracosanoyl-CoA [peroxisome]. fatty acid transport, no gene assigned.
- decanoate [cytoplasm] -> decanoate [peroxisome]. fatty acid transport, no gene assigned.
- laurate [cytoplasm] -> laurate [peroxisome]. fatty acid transport, no gene assigned.
- myristoleate [cytoplasm] -> myristoleate [peroxisome]. fatty acid transport, no gene assigned.
- lignoceric acid [cytoplasm] -> lignoceric acid [peroxisome]. fatty acid transport, encoded by YALI0E16016g.
- cerotate [cytoplasm] -> cerotate [peroxisome]. fatty acid transport, encoded by YALI0E16016g.
- octanoate [cytoplasm] -> octanoate [peroxisome]. fatty acid transport, no gene assigned.
- myristate [extracellular] <-> myristate [cytoplasm]. fatty acid transport, no gene assigned.
- myristate [cytoplasm] -> myristate [peroxisome]. fatty acid transport, no gene assigned.
- fatty acid [cytoplasm] <-> fatty acid [lipid particle]. fatty acid transport, no gene assigned.
- diglyceride [lipid particle] + fatty acid [lipid particle] <-> triglyceride [lipid particle] + H2O [cytoplasm]. triacylglycerol lipase, encoded by YALI0D17534g or YALI0F10010g.
- fatty acid [cytoplasm] <-> fatty acid [cell envelope]. fatty acid transport, no gene assigned.
- fatty acid [cell envelope] + H+ [cell envelope] + sn-glycero-3-phosphocholine [cell envelope] <-> 1-acylglycerophosphocholine [cell envelope] + H2O [cytoplasm]. phospholipase B, encoded by YALI0F19228g or YALI0F14113g or YALI0E16060g or YALI0D08206g or YALI0B01771g.
- fatty acid [cell envelope] + fecosterol [cell envelope] <-> fecosterol ester [cell envelope] + H2O [cytoplasm]. steryl ester hydrolase, encoded by YALI0E00528g.
- fatty acid [cell envelope] + zymosterol [cell envelope] <-> H2O [cytoplasm] + zymosterol ester [cell envelope]. steryl ester hydrolase, encoded by YALI0E00528g.
- ATP [peroxisome] + myristoyl-CoA [cytoplasm] + H2O [peroxisome] -> ADP [peroxisome] + H+ [peroxisome] + myristoyl-CoA [peroxisome] + phosphate [peroxisome]. fatty acid transport via ABC system, encoded by YALI0A06655g and YALI0D04246g.
- ATP [peroxisome] + tetradecenoyl-CoA [cytoplasm] + H2O [peroxisome] -> ADP [peroxisome] + H+ [peroxisome] + phosphate [peroxisome] + tetradecenoyl-CoA [peroxisome]. fatty acid transport via ABC system, encoded by YALI0A06655g and YALI0D04246g.
- ATP [peroxisome] + palmitoyl-CoA [cytoplasm] + H2O [peroxisome] -> ADP [peroxisome] + H+ [peroxisome] + palmitoyl-CoA [peroxisome] + phosphate [peroxisome]. fatty acyl-CoA transport via ABC system, encoded by YALI0A06655g and YALI0D04246g.
- ATP [peroxisome] + hexadec-2-enoyl-CoA [cytoplasm] + H2O [peroxisome] -> ADP [peroxisome] + H+ [peroxisome] + hexadec-2-enoyl-CoA [peroxisome] + phosphate [peroxisome]. fatty acyl-CoA transport via ABC system, encoded by YALI0A06655g and YALI0D04246g.
- ATP [peroxisome] + oleoyl-CoA [cytoplasm] + H2O [peroxisome] -> ADP [peroxisome] + H+ [peroxisome] + oleoyl-CoA [peroxisome] + phosphate [peroxisome]. fatty acyl-CoA transport via ABC system, encoded by YALI0A06655g and YALI0D04246g.
- ATP [peroxisome] + octadec-9-ynoyl-CoA [cytoplasm] + H2O [peroxisome] -> ADP [peroxisome] + H+ [peroxisome] + octadec-9-ynoyl-CoA [peroxisome] + phosphate [peroxisome]. fatty acyl-CoA transport via ABC system, encoded by YALI0A06655g and YALI0D04246g.
- ATP [peroxisome] + stearoyl-CoA [cytoplasm] + H2O [peroxisome] -> ADP [peroxisome] + H+ [peroxisome] + phosphate [peroxisome] + stearoyl-CoA [peroxisome]. fatty acyl-CoA transport via ABC system, encoded by YALI0A06655g and YALI0D04246g.
- lauroyl-[acyl-carrier protein] [mitochondrion] -> lauroyl-[acyl-carrier protein] [cytoplasm]. fatty-acyl-ACP transport, no gene assigned.
- myristoyl-[acyl-carrier protein] [mitochondrion] -> myristoyl-[acyl-carrier protein] [cytoplasm]. fatty-acyl-ACP transport, no gene assigned.
- (Z)-tetradec-7-enoyl-[acyl-carrier protein] [mitochondrion] -> (Z)-tetradec-7-enoyl-[acyl-carrier protein] [cytoplasm]. fatty-acyl-ACP transport, no gene assigned.
- palmitoyl-[acyl-carrier protein] [mitochondrion] -> palmitoyl-[acyl-carrier protein] [cytoplasm]. fatty-acyl-ACP transport, no gene assigned.
- cis-palmitoleoyl-[acyl-carrier protein] [mitochondrion] -> cis-palmitoleoyl-[acyl-carrier protein] [cytoplasm]. fatty-acyl-ACP transport, no gene assigned.
- stearoyl-[acyl-carrier protein] [mitochondrion] -> stearoyl-[acyl-carrier protein] [cytoplasm]. fatty-acyl-ACP transport, no gene assigned.
- cis-vaccenoyl-[acyl-carrier protein] [mitochondrion] -> cis-vaccenoyl-[acyl-carrier protein] [cytoplasm]. fatty-acyl-ACP transport, no gene assigned.
- octadec-9-ynoyl-[acyl-carrier protein] [mitochondrion] -> octadec-9-ynoyl-[acyl-carrier protein] [cytoplasm]. fatty-acyl-ACP transport, no gene assigned.
- fecosterol [extracellular] <-> fecosterol [cytoplasm]. fecosterol transport, encoded by YALI0E14729g or YALI0F17996g or YALI0D25828g or YALI0B02544g or YALI0C20265g or YALI0B12980g.
- fecosterol [cell envelope] <-> fecosterol [cytoplasm]. fecosterol transport, encoded by YALI0E14729g or YALI0F17996g or YALI0D25828g or YALI0B02544g or YALI0C20265g or YALI0B12980g.
- fecosterol [cytoplasm] <-> fecosterol [endoplasmic reticulum]. fecosterol transport, no gene assigned.
- formate [mitochondrion] -> formate [cytoplasm]. formate transport, no gene assigned.
- formate [cytoplasm] + H+ [cytoplasm] + ubiquinone-6 [mitochondrion] -> CO2 [cytoplasm] + ubiquinol-6 [mitochondrion]. formate  dehydrogenase, cytosolic/mitochondrial, no gene assigned.
- formate [extracellular] <-> formate [cytoplasm]. formate transport, no gene assigned.
- fumarate [extracellular] + H+ [extracellular] <-> fumarate [cytoplasm] + H+ [cytoplasm]. formate transport, no gene assigned.
- GDP [Golgi] + H+ [cytoplasm] <-> GDP [cytoplasm] + H+ [Golgi]. GDP transport, no gene assigned.
- GDP [cytoplasm] <-> GDP [nucleus]. GDP transport, no gene assigned.
- GDP-alpha-D-mannose [cytoplasm] <-> GDP-alpha-D-mannose [Golgi]. GDP-alpha-D-mannose transport, no gene assigned.
- GDP-alpha-D-mannose [cytoplasm] + GMP [Golgi] -> GDP-alpha-D-mannose [Golgi] + GMP [cytoplasm]. GDP-mannose antiport, encoded by YALI0F21791g.
- GMP [cytoplasm] + NAD [cytoplasm] <-> GMP [mitochondrion] + NAD [mitochondrion]. NAD transport, encoded by YALI0E16478g.
- D-glucose 6-phosphate [cytoplasm] <-> D-glucose 6-phosphate [endoplasmic reticulum]. glucose 6-phosphate transport, no gene assigned.
- glutathione [extracellular] -> glutathione [cytoplasm]. glutathione transport, encoded by YALI0C22616g.
- ATP [vacuole] + glutathione [cytoplasm] + H2O [vacuole] -> ADP [vacuole] + glutathione [vacuole] + H+ [vacuole] + phosphate [vacuole]. reduced glutathione via ABC system, encoded by YALI0E25069g.
- glutathione [cytoplasm] <-> glutathione [vacuole]. glutathione transport, encoded by YALI0F12089g or YALI0E25069g or YALI0E25201g or YALI0D24189g or YALI0A19580g or YALI0A17171g or YALI0C18051g or YALI0E08969g or YALI0F31845g or YALI0E14234g.
- 1-(sn-glycero-3-phospho)-1D-myo-inositol [extracellular] <-> 1-(sn-glycero-3-phospho)-1D-myo-inositol [cytoplasm]. glycero-3-phospho-1-inositol transport, encoded by YALI0D08382g.
- sn-glycero-3-phosphocholine [extracellular] <-> sn-glycero-3-phosphocholine [cytoplasm]. glycero-3-phosphocholine transport, encoded by YALI0D08382g.
- sn-glycero-3-phosphocholine [cytoplasm] <-> sn-glycero-3-phosphocholine [mitochondrion]. sn-glycero-3-phosphocholine transport, no gene assigned.
- glycerol 3-phosphate [cytoplasm] -> glycerol 3-phosphate [mitochondrion]. glycerol-3-phosphate shuttle, no gene assigned.
- L-glycine [extracellular] + H+ [extracellular] <-> L-glycine [cytoplasm] + H+ [cytoplasm]. glycine transport, encoded by YALI0C00451g or YALI0E10219g or YALI0B16522g or YALI0C07678g or YALI0B09537g or YALI0D09295g or YALI0F01254g or YALI0C17237g or YALI0F19866g or YALI0E20713g or YALI0C09889g or YALI0B19338g or YALI0B20064g or YALI0B19492g or YALI0B19800g or YALI0D15422g.
- L-glycine [cytoplasm] + H+ [cytoplasm] <-> L-glycine [mitochondrion] + H+ [mitochondrion]. glycine transport, no gene assigned.
- glycolaldehyde [extracellular] <-> glycolaldehyde [cytoplasm]. glycoaldehyde transport, no gene assigned.
- glycolaldehyde [cytoplasm] <-> glycolaldehyde [mitochondrion]. glycoaldehyde transport, no gene assigned.
- glycogen [cytoplasm] -> glycogen [vacuole]. glycogen vacuolar 'transport' via autophagy, no gene assigned.
- glyoxylate [cytoplasm] <-> glyoxylate [extracellular]. glyoxylate transport, no gene assigned.
- glyoxylate [cytoplasm] <-> glyoxylate [peroxisome]. glyoxylate transport, no gene assigned.
- GDP [mitochondrion] + GTP [cytoplasm] + H+ [cytoplasm] -> GDP [cytoplasm] + GTP [mitochondrion] + H+ [mitochondrion]. GTP/GDP translocase, encoded by YALI0C14498g.
- guanine [extracellular] + H+ [extracellular] <-> guanine [cytoplasm] + H+ [cytoplasm]. guanine transport, encoded by YALI0D07392g or YALI0F30569g.
- guanine [cytoplasm] <-> guanine [mitochondrion]. guanine transport, no gene assigned.
- guanosine [extracellular] + H+ [extracellular] -> guanosine [cytoplasm] + H+ [cytoplasm]. guanosine transport, no gene assigned.
- guanosine [cytoplasm] + H+ [cytoplasm] <-> guanosine [mitochondrion] + H+ [mitochondrion]. guanosine transport, no gene assigned.
- H2O [cytoplasm] <-> H2O [endoplasmic reticulum]. H2O transport, no gene assigned.
- H2O [extracellular] <-> H2O [cytoplasm]. H2O transport, encoded by YALI0F01210g.
- H2O [cytoplasm] <-> H2O [Golgi]. H2O transport, no gene assigned.
- H2O [cytoplasm] <-> H2O [mitochondrion]. H2O transport, no gene assigned.
- H2O [nucleus] <-> H2O [cytoplasm]. H2O transport, no gene assigned.
- H2O [cytoplasm] <-> H2O [peroxisome]. H2O transport, no gene assigned.
- H2O [cytoplasm] <-> H2O [vacuole]. H2O transport, no gene assigned.
- H2O [cytoplasm] <-> H2O [lipid particle]. H2O transport, no gene assigned.
- hexacosanoyl-CoA [cytoplasm] <-> hexacosanoyl-CoA [endoplasmic reticulum]. hexacosanoyl-CoA transport, no gene assigned.
- palmitate [extracellular] -> palmitate [cytoplasm]. hexadecanoate (n-C16:0) transport, no gene assigned.
- palmitate [cytoplasm] -> palmitate [peroxisome]. fatty acid transport, no gene assigned.
- palmitoleate [extracellular] -> palmitoleate [cytoplasm]. hexadecenoate (n-C16:1) transport, no gene assigned.
- palmitoleate [cytoplasm] -> palmitoleate [peroxisome]. fatty acid transport, no gene assigned.
- H+ [mitochondrion] + L-histidine [mitochondrion] <-> H+ [cytoplasm] + L-histidine [cytoplasm]. histidine transport, no gene assigned.
- H+ [vacuole] + L-histidine [cytoplasm] -> H+ [cytoplasm] + L-histidine [vacuole]. L-histidine transport, encoded by YALI0F28017g or YALI0D22913g or YALI0E18095g.
- H+ [extracellular] + L-histidine [extracellular] <-> H+ [cytoplasm] + L-histidine [cytoplasm]. L-histidine transport, encoded by YALI0B16522g or YALI0C00451g or YALI0E10219g or YALI0C07678g or YALI0B09537g or YALI0D09295g or YALI0F01254g or YALI0C17237g or YALI0F19866g or YALI0E20713g or YALI0C09889g or YALI0B19338g or YALI0B20064g or YALI0B19492g or YALI0B19800g or YALI0D15422g.
- hydrogen peroxide [cytoplasm] <-> hydrogen peroxide [nucleus]. hydrogen peroxide transport, no gene assigned.
- 3-hydroxy-3-methylglutaryl-CoA [cytoplasm] <-> 3-hydroxy-3-methylglutaryl-CoA [mitochondrion]. hydroxymethylglutaryl-CoA transport, no gene assigned.
- H+ [extracellular] + hypoxanthine [extracellular] <-> H+ [cytoplasm] + hypoxanthine [cytoplasm]. hypoxanthine transport, no gene assigned.
- indol-3-ylacetaldehyde [cytoplasm] <-> indol-3-ylacetaldehyde [mitochondrion]. indole-3-acetaldehyde transport, no gene assigned.
- indol-3-ylacetaldehyde [cytoplasm] <-> indol-3-ylacetaldehyde [extracellular]. indole-3-acetaldehyde transport, no gene assigned.
- indole-3-acetate [cytoplasm] <-> indole-3-acetate [mitochondrion]. indole-3-acetate transport, no gene assigned.
- H+ [extracellular] + inosine [extracellular] -> H+ [cytoplasm] + inosine [cytoplasm]. inosine transport, no gene assigned.
- myo-inositol hexakisphosphate [cytoplasm] <-> myo-inositol hexakisphosphate [nucleus]. inositol hexakisphosphate transport, no gene assigned.
- inositol phosphomannosylinositol phosphoceramide [cytoplasm] <-> inositol phosphomannosylinositol phosphoceramide [Golgi]. inositol phosphomannosylinositol phosphoceramide transport, no gene assigned.
- H+ [extracellular] + myo-inositol [extracellular] -> H+ [cytoplasm] + myo-inositol [cytoplasm]. inositol transport, encoded by YALI0F23903g.
- myo-inositol [cytoplasm] <-> myo-inositol [mitochondrion]. myo-inositol transport, no gene assigned.
- iron(2+) [cytoplasm] -> iron(2+) [mitochondrion]. iron (II) transport, no gene assigned.
- isoamyl acetate [cytoplasm] -> isoamyl acetate [extracellular]. isoamyl acetate transport, no gene assigned.
- isoamylol [cytoplasm] <-> isoamylol [extracellular]. isoamyl alcohol transport, no gene assigned.
- isoamylol [cytoplasm] <-> isoamylol [mitochondrion]. isoamyl alcohol transport, no gene assigned.
- isobutyl acetate [cytoplasm] -> isobutyl acetate [extracellular]. isobutyl acetate transport, no gene assigned.
- isobutanol [cytoplasm] <-> isobutanol [extracellular]. isobutyl alcohol transport, no gene assigned.
- isobutanol [cytoplasm] <-> isobutanol [mitochondrion]. isobutyl alcohol transport, no gene assigned.
- isopentenyl diphosphate [cytoplasm] <-> isopentenyl diphosphate [mitochondrion]. isopentenyl diphosphate transport, no gene assigned.
- H+ [cytoplasm] + L-homocysteine [cytoplasm] <-> H+ [peroxisome] + L-homocysteine [peroxisome]. L homocysteine transport, no gene assigned.
- L-alanine [mitochondrion] -> L-alanine [cytoplasm]. L-alanine transport, no gene assigned.
- H+ [extracellular] + L-alanine [extracellular] <-> H+ [cytoplasm] + L-alanine [cytoplasm]. L-alanine transport, encoded by YALI0C00451g or YALI0E10219g or YALI0B16522g or YALI0C07678g or YALI0B09537g or YALI0D09295g or YALI0F01254g or YALI0C17237g or YALI0F19866g or YALI0E20713g or YALI0C09889g or YALI0B19338g or YALI0B20064g or YALI0B19492g or YALI0B19800g or YALI0D15422g.
- L-arabinitol [extracellular] <-> L-arabinitol [cytoplasm]. L-arabinitol transport, no gene assigned.
- L-arabinose [extracellular] <-> L-arabinose [cytoplasm]. L-arabinoase transport, no gene assigned.
- H+ [extracellular] + L-arginine [extracellular] <-> H+ [cytoplasm] + L-arginine [cytoplasm]. L-arganine transport, encoded by YALI0B16522g or YALI0C00451g or YALI0E10219g or YALI0C07678g or YALI0B09537g or YALI0D09295g or YALI0F01254g or YALI0C17237g or YALI0F19866g or YALI0E20713g or YALI0C09889g or YALI0B19338g or YALI0B20064g or YALI0B19492g or YALI0B19800g or YALI0D15422g.
- H+ [cytoplasm] + L-arginine [cytoplasm] <-> H+ [mitochondrion] + L-arginine [mitochondrion]. arginine transport, no gene assigned.
- H+ [vacuole] + L-arginine [cytoplasm] -> H+ [cytoplasm] + L-arginine [vacuole]. L-arganine transport, encoded by YALI0E18095g.
- H+ [extracellular] + L-asparagine [extracellular] <-> H+ [cytoplasm] + L-asparagine [cytoplasm]. L-asparagine transport, encoded by YALI0C00451g or YALI0E10219g or YALI0B16522g or YALI0C07678g or YALI0B09537g or YALI0D09295g or YALI0F01254g or YALI0C17237g or YALI0F19866g or YALI0E20713g or YALI0C09889g or YALI0B19338g or YALI0B20064g or YALI0B19492g or YALI0B19800g or YALI0D15422g.
- H+ [cytoplasm] + L-asparagine [cytoplasm] <-> H+ [mitochondrion] + L-asparagine [mitochondrion]. asparagine transport, no gene assigned.
- H+ [vacuole] + L-asparagine [cytoplasm] -> H+ [cytoplasm] + L-asparagine [vacuole]. L-asparagine transport, encoded by YALI0F30063g.
- H+ [vacuole] + L-asparagine [vacuole] -> H+ [cytoplasm] + L-asparagine [cytoplasm]. L-aspartate transport, encoded by YALI0E10637g.
- H+ [vacuole] + L-aspartate [vacuole] -> H+ [cytoplasm] + L-aspartate [cytoplasm]. L-aspartate transport, encoded by YALI0D11836g.
- FAD [mitochondrion] + L-aspartate [cytoplasm] -> FADH2 [mitochondrion] + H+ [cytoplasm] + iminoaspartic acid [cytoplasm]. aspartate oxidase, no gene assigned.
- H+ [cytoplasm] + L-aspartate [cytoplasm] <-> H+ [mitochondrion] + L-aspartate [mitochondrion]. aspartate transport, encoded by YALI0D26147g.
- L-aspartate [mitochondrion] + L-glutamate [cytoplasm] -> L-aspartate [cytoplasm] + L-glutamate [mitochondrion]. aspartate-glutamate transporter, encoded by YALI0D26147g.
- L-aspartate [cytoplasm] + L-glutamate [peroxisome] <-> L-aspartate [peroxisome] + L-glutamate [cytoplasm]. aspartate-glutamate transporter, no gene assigned.
- L-glutamate [cytoplasm] -> L-glutamate [mitochondrion]. L-glutamate transport, encoded by YALI0D26147g.
- H+ [cytoplasm] + L-glutamate [cytoplasm] <-> H+ [nucleus] + L-glutamate [nucleus]. L-glutamate transport, no gene assigned.
- hydroxide [mitochondrion] + L-glutamate [cytoplasm] -> hydroxide [cytoplasm] + L-glutamate [mitochondrion]. L-glutamate transport, no gene assigned.
- hydroxide [mitochondrion] + phosphate [cytoplasm] <-> hydroxide [cytoplasm] + phosphate [mitochondrion]. phosphate transport, encoded by YALI0F14223g or YALI0C05753g.
- H+ [extracellular] + L-glutamate [extracellular] <-> H+ [cytoplasm] + L-glutamate [cytoplasm]. L-glutamate transport, encoded by YALI0C00451g or YALI0E10219g or YALI0B16522g or YALI0C07678g or YALI0B09537g or YALI0D09295g or YALI0F01254g or YALI0C17237g or YALI0F19866g or YALI0E20713g or YALI0C09889g or YALI0B19338g or YALI0B20064g or YALI0B19492g or YALI0B19800g or YALI0D15422g.
- H+ [extracellular] + L-aspartate [extracellular] <-> H+ [cytoplasm] + L-aspartate [cytoplasm]. L-aspartate transport, encoded by YALI0C00451g or YALI0E10219g or YALI0B16522g or YALI0C07678g or YALI0B09537g or YALI0D09295g or YALI0F01254g or YALI0C17237g or YALI0F19866g or YALI0E20713g or YALI0C09889g or YALI0B19338g or YALI0B20064g or YALI0B19492g or YALI0B19800g or YALI0D15422g.
- (R)-carnitine [mitochondrion] -> (R)-carnitine [cytoplasm]. L-carnitine transport, no gene assigned.
- H+ [extracellular] + L-cysteine [extracellular] <-> H+ [cytoplasm] + L-cysteine [cytoplasm]. L-cystine transport, encoded by YALI0B16522g or YALI0C00451g or YALI0E10219g or YALI0C07678g or YALI0B09537g or YALI0D09295g or YALI0F01254g or YALI0C17237g or YALI0F19866g or YALI0E20713g or YALI0C09889g or YALI0B19338g or YALI0B20064g or YALI0B19492g or YALI0B19800g or YALI0D15422g.
- H+ [vacuole] + L-cystine [vacuole] -> H+ [cytoplasm] + L-cystine [cytoplasm]. L-cystine transport, encoded by YALI0C15345g.
- erythro-4-hydroxy-L-glutamic acid [cytoplasm] <-> erythro-4-hydroxy-L-glutamic acid [mitochondrion]. L-erythro-4-hydroxyglutamate transport, no gene assigned.
- erythro-4-hydroxy-L-glutamic acid [cytoplasm] <-> erythro-4-hydroxy-L-glutamic acid [peroxisome]. L-erythro-4-hydroxyglutamate transport, no gene assigned.
- H+ [vacuole] + L-glutamate [vacuole] -> H+ [cytoplasm] + L-glutamate [cytoplasm]. L-glutamate transport, encoded by YALI0D11836g.
- H+ [extracellular] + L-glutamine [extracellular] <-> H+ [cytoplasm] + L-glutamine [cytoplasm]. L-glutamine transport, encoded by YALI0C00451g or YALI0E10219g or YALI0B16522g or YALI0C07678g or YALI0B09537g or YALI0D09295g or YALI0F01254g or YALI0C17237g or YALI0F19866g or YALI0E20713g or YALI0C09889g or YALI0B19338g or YALI0B20064g or YALI0B19492g or YALI0B19800g or YALI0D15422g.
- H+ [cytoplasm] + L-glutamine [cytoplasm] <-> H+ [nucleus] + L-glutamine [nucleus]. L-glutamine transport, no gene assigned.
- H+ [vacuole] + L-glutamine [cytoplasm] -> H+ [cytoplasm] + L-glutamine [vacuole]. L-glutamine transport, encoded by YALI0F30063g.
- H+ [vacuole] + L-glutamine [vacuole] -> H+ [cytoplasm] + L-glutamine [cytoplasm]. L-glutamine transport, encoded by YALI0E10637g.
- L-isoleucine [mitochondrion] -> L-isoleucine [cytoplasm]. L-isoleucine transport, no gene assigned.
- L-isoleucine [vacuole] <-> L-isoleucine [cytoplasm]. L-isoleucine transport, encoded by YALI0C03608g.
- H+ [vacuole] + L-isoleucine [cytoplasm] -> H+ [cytoplasm] + L-isoleucine [vacuole]. L-isoleucine transport, encoded by YALI0F30063g.
- H+ [vacuole] + L-isoleucine [vacuole] -> H+ [cytoplasm] + L-isoleucine [cytoplasm]. L-isoleucine transport, encoded by YALI0E10637g.
- H+ [extracellular] + L-isoleucine [extracellular] <-> H+ [cytoplasm] + L-isoleucine [cytoplasm]. L-isoleucine transport, encoded by YALI0B16522g or YALI0C00451g or YALI0E10219g or YALI0C07678g or YALI0B09537g or YALI0D09295g or YALI0F01254g or YALI0C17237g or YALI0F19866g or YALI0E20713g or YALI0C09889g or YALI0B19338g or YALI0B20064g or YALI0B19492g or YALI0B19800g or YALI0D15422g.
- (S)-lactate [extracellular] + H+ [extracellular] <-> (S)-lactate [cytoplasm] + H+ [cytoplasm]. L-lactate transport, encoded by YALI0C21406g or YALI0B19470g or YALI0C15488g or YALI0D24607g or YALI0E32901g or YALI0D20108g.
- (S)-lactate [cytoplasm] <-> (S)-lactate [mitochondrion]. L-lactate transport, encoded by YALI0C21406g or YALI0B19470g or YALI0C15488g or YALI0D24607g or YALI0E32901g or YALI0D20108g.
- H+ [extracellular] + L-leucine [extracellular] <-> H+ [cytoplasm] + L-leucine [cytoplasm]. L-leucine transport, encoded by YALI0B16522g or YALI0C00451g or YALI0E10219g or YALI0C07678g or YALI0B09537g or YALI0D09295g or YALI0F01254g or YALI0C17237g or YALI0F19866g or YALI0E20713g or YALI0C09889g or YALI0B19338g or YALI0B20064g or YALI0B19492g or YALI0B19800g or YALI0D15422g.
- L-leucine [vacuole] <-> L-leucine [cytoplasm]. L-leucine transport, encoded by YALI0C03608g.
- H+ [vacuole] + L-leucine [cytoplasm] -> H+ [cytoplasm] + L-leucine [vacuole]. L-leucine transport, encoded by YALI0F30063g.
- H+ [vacuole] + L-leucine [vacuole] -> H+ [cytoplasm] + L-leucine [cytoplasm]. L-leucine transport, encoded by YALI0E10637g.
- H+ [extracellular] + L-lysine [extracellular] <-> H+ [cytoplasm] + L-lysine [cytoplasm]. L-lysine transport, encoded by YALI0B16522g or YALI0C00451g or YALI0E10219g or YALI0C07678g or YALI0B09537g or YALI0D09295g or YALI0F01254g or YALI0C17237g or YALI0F19866g or YALI0E20713g or YALI0C09889g or YALI0B19338g or YALI0B20064g or YALI0B19492g or YALI0B19800g or YALI0D15422g.
- H+ [vacuole] + L-lysine [cytoplasm] -> H+ [cytoplasm] + L-lysine [vacuole]. L-lysine transport, encoded by YALI0F28017g or YALI0D22913g or YALI0E18095g.
- H+ [cytoplasm] + L-lysine [cytoplasm] <-> H+ [mitochondrion] + L-lysine [mitochondrion]. lysine transport, no gene assigned.
- H+ [extracellular] + L-methionine [extracellular] <-> H+ [cytoplasm] + L-methionine [cytoplasm]. L-methionine transport, encoded by YALI0F25795g or YALI0C00451g or YALI0E10219g or YALI0D16137g or YALI0F07018g or YALI0B16522g or YALI0C07678g or YALI0B09537g or YALI0D09295g or YALI0F01254g or YALI0C17237g or YALI0F19866g or YALI0E20713g or YALI0C09889g or YALI0B19338g or YALI0B20064g or YALI0B19492g or YALI0B19800g or YALI0D15422g.
- H+ [mitochondrion] + L-methionine [mitochondrion] <-> H+ [cytoplasm] + L-methionine [cytoplasm]. methionine transport, no gene assigned.
- H+ [extracellular] + L-phenylalanine [extracellular] <-> H+ [cytoplasm] + L-phenylalanine [cytoplasm]. L-phenylalanine transport, encoded by YALI0B16522g or YALI0C00451g or YALI0E10219g or YALI0C07678g or YALI0B09537g or YALI0D09295g or YALI0F01254g or YALI0C17237g or YALI0F19866g or YALI0E20713g or YALI0C09889g or YALI0B19338g or YALI0B20064g or YALI0B19492g or YALI0B19800g or YALI0D15422g.
- H+ [mitochondrion] + L-phenylalanine [mitochondrion] <-> H+ [cytoplasm] + L-phenylalanine [cytoplasm]. phenylalanine transport, no gene assigned.
- H+ [extracellular] + L-proline [extracellular] <-> H+ [cytoplasm] + L-proline [cytoplasm]. L-proline transport, encoded by YALI0C00451g or YALI0E10219g or YALI0B16522g or YALI0C07678g or YALI0B09537g or YALI0D09295g or YALI0F01254g or YALI0C17237g or YALI0F19866g or YALI0E20713g or YALI0C09889g or YALI0B19338g or YALI0B20064g or YALI0B19492g or YALI0B19800g or YALI0D15422g.
- L-proline [cytoplasm] <-> L-proline [mitochondrion]. L-proline transport, no gene assigned.
- H+ [extracellular] + L-serine [extracellular] <-> H+ [cytoplasm] + L-serine [cytoplasm]. L-serine transport, encoded by YALI0C00451g or YALI0E10219g or YALI0B16522g or YALI0C07678g or YALI0B09537g or YALI0D09295g or YALI0F01254g or YALI0C17237g or YALI0F19866g or YALI0E20713g or YALI0C09889g or YALI0B19338g or YALI0B20064g or YALI0B19492g or YALI0B19800g or YALI0D15422g.
- L-serine [cytoplasm] <-> L-serine [endoplasmic reticulum]. L-serine transport, no gene assigned.
- H+ [cytoplasm] + L-serine [cytoplasm] <-> H+ [mitochondrion] + L-serine [mitochondrion]. serine transport, no gene assigned.
- L-glucitol [extracellular] <-> L-glucitol [cytoplasm]. L-sorbitol transport, no gene assigned.
- L-sorbose [extracellular] <-> L-sorbose [cytoplasm]. L-sorbose transport, no gene assigned.
- H+ [extracellular] + L-threonine [extracellular] <-> H+ [cytoplasm] + L-threonine [cytoplasm]. L-threonine transport, encoded by YALI0B16522g or YALI0C00451g or YALI0E10219g or YALI0C07678g or YALI0B09537g or YALI0D09295g or YALI0F01254g or YALI0C17237g or YALI0F19866g or YALI0E20713g or YALI0C09889g or YALI0B19338g or YALI0B20064g or YALI0B19492g or YALI0B19800g or YALI0D15422g.
- H+ [cytoplasm] + L-threonine [cytoplasm] <-> H+ [mitochondrion] + L-threonine [mitochondrion]. threonine transport, no gene assigned.
- H+ [extracellular] + L-tryptophan [extracellular] <-> H+ [cytoplasm] + L-tryptophan [cytoplasm]. L-tryptophan transport, encoded by YALI0B16522g or YALI0C00451g or YALI0E10219g or YALI0C07678g or YALI0B09537g or YALI0D09295g or YALI0F01254g or YALI0C17237g or YALI0F19866g or YALI0E20713g or YALI0C09889g or YALI0B19338g or YALI0B20064g or YALI0B19492g or YALI0B19800g or YALI0D15422g.
- H+ [cytoplasm] + L-tryptophan [cytoplasm] <-> H+ [mitochondrion] + L-tryptophan [mitochondrion]. tryptophan transport, no gene assigned.

Subsystem: Transport reactions